Caption: Overview of RIP3-dependent necrosis and inflammation. Ligation of TNF to TNF-R1 leads to the formation of complex I, where RIP1 is ubiquitinated by cIAP1/2 and LUBAC. Deubiquitination of RIP1 by CYLD converts the signal from cell survival to cell death by facilitating the formation of complex II. Fas ligand and TRAIL also induce complex II formation. Active caspase-8 in this complex induces apoptosis and inhibits necrosis by cleaving RIP1, RIP3, and CYLD. When caspase-8 is inhibited, the amyloid RIP1/RIP3 necrosome is formed. Necrosome formation causes necrosis through the mitochondrial pathway mediated by MLKL, recruitment of PGAM5L and PGAM5s, and activation of Drp1. PGAM5 and Drp1 also mediate necrosis induced by ROS and calcium ionophore. TLR3 and TLR4 activation by pathogen-associated molecular patterns (PAMPs) such as dsRNA and LPS lead to RIP3 binding to TRIF and necrosis. For the T-cell receptor (TCR), the mechanism that activates RIP3-dependent necrosis is still unknown. Membrane rupture results in the release of DAMPs to an extracellular space where innate immune cells such as macrophages and DCs are located. These innate immune cells recognize DAMPs during infection or tissue damage to elicit an inflammatory cytokine response. Besides necrosis, RIP3 can also drive IL-1β production in caspase-8-deficient DCs or when IAP proteins are eliminated by SMs. (APC) Antigen-presenting cells; (MHC) major histocompatibility complex.
Paper: RIP3: a molecular switch for necrosis and inflammation. Kenta Moriwaki, et al. Genes Dev. 2013 Aug 1;27(15):1640-1649. PMC3744722, F2
Pathway figure: Overview of RIP3-dependent necrosis and inflammation
